Pathway figure: CK2 actions on chaperone machinery (a), NFKB signaling (b), and PI3K/AKT/PTEN pathway (c)
Paper: Role of protein kinase CK2 in antitumor drug resistance. Christian Borgo, et al. J Exp Clin Cancer Res. 2019;38:287. PMC6612148, Fig. 3
Candidate Homo sapiens genes, from OCR of the figure and alias matching: CDC37, NOTCH1, PTEN

Caption: CK2 actions on chaperone machinery (a), NF-κB signaling (b), and PI3K/AKT/PTEN pathway (c). Phosphorylation causes substrate inhibition if indicate in red, activation if indicated in green
